Organism: Gloeobacter violaceus (strain ATCC 29082 / PCC 7421)

Member: Anhydro-N-acetylmuramic acid kinase, gene anmK (glr3746), UniProt Q7NEY1, EC 2.7.1.170
  1,6-anhydro-N-acetyl-beta-muramate + ATP + H2O = N-acetyl-D-muramate 6-phosphate + ADP + H(+) [RHEA:24952]
  Function: Catalyzes the specific phosphorylation of 1,6-anhydro-N-acetylmuramic acid (anhMurNAc) with the simultaneous cleavage of the 1,6-anhydro ring, generating MurNAc-6-P. Is required for the utilization of anhMurNAc either imported from the medium or derived from its own cell wall murein, and thus plays a role in cell wall recycling.
  Evidence for the pathway: by sequence model

Pathway: peptidoglycan recycling (cell wall biogenesis) in Gloeobacter violaceus (strain ATCC 29082 / PCC 7421).
